AMPK signaling pathway following EPA treatment in skeletal muscle cells
Eicosapentaenoic Acid (EPA) Modulates Glucose Metabolism by Targeting AMP-Activated Protein Kinase (AMPK) Pathway. Nami Kim, et al. Int J Mol Sci. 2019 Oct;20(19):4751. PMC6801536, Figure 7

Schematic illustration of AMPK signaling pathway following EPA treatment in skeletal muscle cells.

Candidate Homo sapiens genes, from OCR of the figure and alias matching: PRKAG2, ACACA, ACACB, MFAP1, MAPK14, MAPK11, MAPK13, MAPK12, TBC1D4, SLC2A4, MAPK1, MAPK3, MAPK8, PRKAG3, PRKAA1, PRKAA2, PRKAB1, PRKAB2, PRKAG1, MAPK10, MAPK9
